Glutamate metabolism in an unnamed organism
Subsystem of Jerby2010_Liver_Metabolism (BioModels MODEL1009150002), a genome-scale metabolic model of an unnamed organism. It holds 12 reactions and 21 genes.

reaction | equation | compartment | EC | gene rule | PMID
glutathione oxidoreductase | Oxidized glutathione + H+ + NADPH -> 2 Reduced glutathione + NADP+ | mitochondrion | 1.8.1.7 | 2936.1 | -
L-alanine transaminase | 2-Oxoglutarate + L-Alanine <-> L-Glutamate + Pyruvate | cytoplasm | 2.6.1.2 | (2875.1) or (84706.1) | -
glutamine synthetase | ATP + L-Glutamate + Ammonium -> ADP + L-Glutamine + H+ + Phosphate | cytoplasm | 6.3.1.2 | (2752.1) or (51557.1) | -
Glutamate Decarboxylase | L-Glutamate + H+ -> 4-Aminobutanoate + CO2 | cytoplasm | 4.1.1.15 | (2571.1) or (2572.1) or (2571.2) | -
glutaminase (mitochondrial) | L-Glutamine + H2O -> L-Glutamate + Ammonium | mitochondrion | 1.4.1.13, 1.4.7.1, 3.5.1.2 | (2744.1) or (27165.2) or (27165.1) | -
4-aminobutyrate transaminase, reversible (mitochondrial) | 4-Aminobutanoate + 2-Oxoglutarate <-> L-Glutamate + Succinic semialdehyde | mitochondrion | 2.6.1.19 | (18.1) or (18.2) | -
glutamate dehydrogenase (NADP), mitochondrial | L-Glutamate + H2O + NADP+ <-> 2-Oxoglutarate + H+ + NADPH + Ammonium | mitochondrion | 1.4.1.13, 1.4.1.3, 1.4.1.4 | (2747.1) or (2746.1) | -
glutamate dehydrogenase (NAD) (mitochondrial) | L-Glutamate + H2O + NAD+ <-> 2-Oxoglutarate + H+ + NADH + Ammonium | mitochondrion | - | (2747.1) or (2746.1) | -
succinate-semialdehyde dehydrogenase (NAD) reversible (mitochondrial) | H2O + NAD+ + Succinic semialdehyde -> 2 H+ + NADH + Succinate | mitochondrion | 1.2.1.16, 1.2.1.24 | (7915.1) or (7915.2) | -
glutathione oxidoreductase | Oxidized glutathione + H+ + NADPH -> 2 Reduced glutathione + NADP+ | cytoplasm | - | 2936.1 | -
carbamoyl-phosphate synthase (ammonia) (mitochondria | 2 ATP + Bicarbonate + Ammonium -> 2 ADP + Carbamoyl phosphate + 2 H+ + Phosphate | mitochondrion | 6.3.4.16, 6.3.5.5 | (1373.1) or (1373.2) | -
1-pyrroline-5-carboxylate dehydrogenase, mitochondrial | 1-Pyrroline-5-carboxylate + 2 H2O + NAD+ -> L-Glutamate + H+ + NADH | mitochondrion | 1.2.1.88, 1.5.1.12 | (8659.1) or (8659.2) | -

Genes: 18.1, 18.2, 2752.1, 51557.1, 2747.1, 2746.1, 2571.1, 2572.1, 2571.2, 7915.1, 7915.2, 2936.1, 2875.1, 84706.1, 2744.1, 27165.2, 27165.1, 1373.1, 1373.2, 8659.1, 8659.2